Protein–protein interaction network of CFTR (GeneMANIA)
CFTR Regulates the Proliferation, Migration and Invasion of Cervical Cancer Cells by Inhibiting the NF-κB Signalling Pathway. Zhao Wu, et al. Cancer Manag Res. 2020;12:4685-4697. PMC7308183, Figure 6

Protein–protein interaction network of CFTR (GeneMANIA). Different colors of the network edge indicate the bioinformatics methods applied: co-expression, website prediction, pathway, physical interactions and co-localization. The different colors for the network nodes indicate the biological functions of the set of enrichment genes.

Automatic matches of the figure's words to Homo sapiens gene names (unchecked): CXCL12, DNAJC5, NKX3-2, STIP1, PRKX, VIM, KCNJ1, CFTR, CEBPD, ANO1, ADRB2, SLC4A7, EZR, PRKAR1B, ABCB1, CLCN3, CCL4, CCL11
